Reaction: (5Z,8Z,11Z,14Z)-eicosatetraenoate (MNXM1107770) + a reduced two electron carrier (MNXM36) + 2 O2 (MNXM735438) = prostaglandin H2 (MNXM730289) + Acceptor (MNXM8975) + H2O (WATER)
Not balanced or not checked.
Compounds:
- (5Z,8Z,11Z,14Z)-eicosatetraenoate (MNXM1107770; chebi:32395), C20H31O2, charge -1, SMILES CCCCC/C=C\C/C=C\C/C=C\C/C=C\CCCC(=O)[O-]
- a reduced two electron carrier (MNXM36; metacycM:Donor-H2), H4*, charge 0, SMILES [H][*]([H])([H])[H]
- O2 (MNXM735438; chebi:15379), O2, charge 0, SMILES O=O
- prostaglandin H2 (MNXM730289; chebi:57405), C20H31O5, charge -1, SMILES CCCCC[C@H](O)/C=C/[C@@H]1[C@@H](C/C=C\CCCC(=O)[O-])[C@@H]2C[C@H]1OO2
- Acceptor (MNXM8975; keggC:C00028)
- H2O (WATER; mnx:WATER), H2O, charge 0, SMILES [H]O[H]

The same reaction in each source database:
- MetaCyc: arachidonate + 2 dioxygen + a reduced two electron carrier => prostaglandin H2 + H2O + an oxidized electron carrier
- ModelSEED: 2 O2 + Arachidonate + Donor-H2 = H2O + Prostaglandin H2 + Acceptor

Names: prostaglandin synthase; (5Z,8Z,11Z,14Z)-icosa-5,8,11,14-tetraenoate,hydrogen-donor:oxygen oxidoreductase; (PG)H synthase; PG synthetase; PROSTAGLANDIN-ENDOPEROXIDE-SYNTHASE-RXN.c; fatty acid cyclooxygenase; prostaglandin G/H synthase; prostaglandin endoperoxide synthetase; prostaglandin synthetase; prostaglandin-endoperoxide synthase
EC numbers: 1.14.99.1 (prostaglandin-endoperoxide synthase)
Source identifiers: MetaCyc PROSTAGLANDIN-ENDOPEROXIDE-SYNTHASE-RXN, ModelSEED rxn20620
MetaNetX MNXR116160
